Curated chemical-gene interactions, Comparative Toxicogenomics Database
Organism: Rattus norvegicus

Interactions in context:
- the compound binds to and results in decreased activity of CYP51 protein (PMID 8161528)

Compound: azalanstat (MeSH C082410)
